phytochromobilin biosynthesis

Organism: Arabidopsis thaliana
Source: AraCyc PMN 17

Identifier: PWY-7170
Pathway class: Phycobilin Biosynthesis
Linked pathways: protoheme -> heme b biosynthesis I (aerobic)
References: PMID 16428602, 16663825, 8616213, 19860740, 7744741, 11283349

Summary:
Supporting evidence for this pathway in Arabidopsis thaliana col: Enzyme(s) that catalyzes one or more of the key reactions in this pathway were predicted in Arabidopsis thaliana col. Summary from MetaCyc: General Background Phytobilins are tetrapyrrole molecules that are synthesized by plants, algae and cyanobacteria. Major classes of phytobilins are: 1. Phycobilins, which are the chromophores of phycobiliproteins [PMID 16663825] and some algal phytochromes [PMID 8616213] 2. Phytochromobilins, which are the chromophores of higher plants phytochromes [PMID 1634523, 7744741]. Phycobiliproteins are light-harvesting accessory pigments of cyanobacteria, red algae and cryptophytes, and phytochromes are photoreceptors that respond to red and far-red light in photosynthetic organisms. Phytochromes are dimeric proteins with each monomer covalently attached with a bilin chromophore [PMID 16387836, 20534495]. The plant bilin chromophore, (3E)-phytochromobilin, is synthesized from heme in the chloroplast. The assembly of phytochrome occurs in the cytoplasm. About This Pathway The biosynthetic pathways for the production of the four cyanobacterial phycobilins, as well as the Arabidopsis thaliana pathway for phytochromobilin biosynthesis, have been elucidated. These five chromophores share a common precursor, (Z,Z)-biliverdin-IX α, which is the product of heme macrocycle cleavage by EC 1.14.14.18. Biliverdin-IX-α is subsequently reduced by one of several possible ferredoxin-dependent bilin reductases. The committed step in phytochromobilin biosynthesis is catalyzed by heme oxygenase (HO). Although HOs with other regiospecificities were known from bacteria and insects (see for example EC 1.14.99.48), the Arabidopsis thaliana HOs were shown to only produce (Z,Z)-biliverdin-IX α (BV) isomer from heme [PMID 19860740]. BV is subsequently reduced in plants to (3Z)- and (3E)-phytochromobilin [PMID 7744741]. It's not clear whether the isomerization of (3Z) to (3E)-phytochromobilin is enzyme catalyzed or spontaneous. Different BV reductases with unique double bond specificities found in different organisms divert BV to distinct end products, such as bilirubin in mammals, phycocyanobilin and phycoerythrobilin in cyanobacteria and red algae, and phytochromobilin in plants and green algae [PMID 11283349].

Reaction steps:
1. protoheme + 3 dioxygen + 6 reduced ferredoxin [iron-sulfur] cluster + 8 H+ => (Z,Z)-biliverdin-IX α + Fe2+ + carbon monoxide + 6 oxidized ferredoxin [iron-sulfur] cluster + 3 H2O (EC 1.14.15.20; RXN-17523)
   enzyme: Heme oxygenase 4, chloroplastic, encoded by AT1G58300
   enzyme: Heme oxygenase 1, chloroplastic, encoded by AT2G26670
   enzyme: Heme oxygenase 3, chloroplastic, encoded by AT1G69720
2. (Z,Z)-biliverdin-IX α + 2 reduced ferredoxin [iron-sulfur] cluster + 2 H+ => (3Z)-phytochromobilin + 2 oxidized ferredoxin [iron-sulfur] cluster (EC 1.3.7.4; 1.3.7.4-RXN)
   enzyme: phytochromobilin:ferredoxin oxidoreductase, encoded by AT3G09150
3. (3Z)-phytochromobilin => (3E)-phytochromobilin (EC 5.2.1; RXN-13968)
   no enzyme is linked to this step in the database

Genes (5): HO4, TED4, HO3, HY2, FdC1
